Non protein Amino Acid Biosynthesis (MetaCyc pathway class)

ModelSEED biochemistry holds 19 reactions in this class.

Broader classes: Nitrogen-Containing Secondary Compound Biosynthesis; Secondary Metabolite Biosynthesis

Pathways whose reactions all fall in this class (6):
- β-pyrazole-1-ylalanine biosynthesis (7 reactions)
- canavanine biosynthesis (5 reactions)
- lathyrine biosynthesis (3 reactions)
- mimosine biosynthesis (1 reactions)
- trigonelline biosynthesis (1 reactions)
- willardiine and isowillardiine biosynthesis (2 reactions)